One subsystem of iLJ478, a genome-scale metabolic model of Thermotoga maritima MSB8: 2 reactions and 2 genes.

1. L-arabinose isomerase, EC 5.3.1.4, 5.3.1.5
   L-Arabinose ⇌ L-Ribulose  (cytosol)
   Genes: TM0276

2. L-ribulokinase (L-ribulose), EC 2.7.1.16
   ATP + L-Ribulose ⇌ ADP + H+ + L-Ribulose 5-phosphate  (cytosol)
   Genes: TM0284

Genes: TM0276, TM0284

Subsystem: Arabinose Metabolism